Friend or Foe: The Relativity of (Anti)oxidative Agents and Pathways
Friend or Foe: The Relativity of (Anti)oxidative Agents and Pathways. András Szarka, et al. Int J Mol Sci. 2022 May;23(9):5188. PMC9099968, F1

Transport and regulation of intracellular iron levels. Transferrin (Tf)-bound iron is internalised through the transferrin receptor (TfR1) pathway. Inside the endosome, imported ferric iron is released and reduced to ferrous iron by Steap3. DMT1A/B-II transports ferrous iron to the cytoplasm, where it binds to PCB1/2. Cytoplasmic iron can either be stored in ferritin or incorporated into iron-dependent enzymes or the assembly of iron–sulfur cluster (ISC) scaffolds. Low levels of intracellular iron can hinder ISC assembly, thus activating the IRP1/2 iron-sensing pathways as the activity of both IRP1 and FBXL5-IRP2 is dependent on ISC availability. Activated IRP1/2 can bind to iron response elements (IREs) which regulate iron import, export and storage.

Automatic matches of the figure's words to Mus musculus gene names (unchecked): Steap3, Apo, Fbxl5, Tir1
